Organism: Acidovorax sp. (strain JS42)

Sub-pathway: L-homocysteine from S-adenosyl-L-homocysteine
Step 1 of 1: Adenosylhomocysteinase, gene ahcY (Ajs_0618), UniProt A1W3P0, EC 3.13.2.1
  S-adenosyl-L-homocysteine + H2O = L-homocysteine + adenosine [RHEA:21708]
  Cofactors: NAD(+)
  Location: Cytoplasm
  Evidence for the pathway: by sequence model

Pathway: L-homocysteine biosynthesis (amino-acid biosynthesis) in Acidovorax sp. (strain JS42).
